L-rhamnose metabolism in Listeria innocua serovar 6a (strain ATCC BAA-680 / CLIP 11262)

Class: Carbohydrate metabolism

Member: L-rhamnose mutarotase, gene rhaM (lin2978), UniProt Q926R3, EC 5.1.3.32
  alpha-L-rhamnose = beta-L-rhamnose [RHEA:25584]
  Location: Cytoplasm
  Function: Involved in the anomeric conversion of L-rhamnose.
  Evidence for the pathway: by sequence model
